Relations of Homo sapiens AZGP1P1 in Comparative Toxicogenomics Database, through Pathway Commons

AZGP1P1 is affected by 17beta-hydroxy-5alpha-androstan-3-one [PMID 29581250]; Lactic Acid [PMID 30851411]; N,N-diethyl-m-toluamide [PMID 28991164]; O-methyleugenol [PMID 32234424]; benzo[a]pyrene [PMID 32234424]; ethylparaben [PMID 37690743]; fipronil [PMID 28991164]; paracetamol [PMID 29067470].